A biochemical reaction

Equation
Androstenediol + NAD+ <=> Dehydroepiandrosterone + NADH + H+

Compounds
NAD+ (C00003, C21H28N7O14P2)
NADH (C00004, C21H29N7O14P2)
H+ (C00080, H)
Dehydroepiandrosterone (C01227, C19H28O2)
Androstenediol (C04295, C19H30O2)

Substrate-product pairs
NAD+ / NADH (RC00001)
Dehydroepiandrosterone / Androstenediol (RC00127)

Pathways
Steroid hormone biosynthesis (map00140)
Metabolic pathways (map01100)

This reaction is androst-5-ene-3beta,17beta-diol:NAD+ oxidoreductase.
KEGG reaction R03406

Enzymes
3(or 17)beta-hydroxysteroid dehydrogenase (EC 1.1.1.51)

Orthologs
aldo-keto reductase family 1 member C3 (AKR1C3, K04119): human AKR1C8, AKR1C3

Comment
NADP+ (see R03407)
